Resveratrol, curcumin and paclitaxol affects the mTOR pathway at several stages from inhibition to PI3K to suppression of Akt signaling to prevent the mTORC1 and mTORC2 complexes
Resveratrol, curcumin, paclitaxel and miRNAs mediated regulation of PI3K/Akt/mTOR pathway: go four better to treat bladder cancer. Khushbukhat Khan, et al. Cancer Cell Int. 2020;20:560. PMC7685642, F3

Resveratrol, curcumin and paclitaxol affects the mTOR pathway at several stages from inhibition to PI3K to suppression of Akt signaling to prevent the mTORC1 and mTORC2 complexes. Paclitaxol also stabilizes P53 which promotes complex formation of TSC1 and TSC2. TSC1/2 complex then represses mTOR signaling. These compounds mediated inhibition of mTOR complexes results in the apoptosis and stop of bladder cancer growth

Text mining of the figure suggests these Homo sapiens genes: PTEN, RHEB, TSC1, TSC2, MTOR, DEPTOR
